# Aromatic primary alcohol
KEGG compound C03485
Also called: Aromatic alcohol

Properties:
- Formula: C7H8O
- Exact mass: 108.0575
- Mol weight: 108.14

Reactions:
- Aromatic primary alcohol + NAD+ <=> Aromatic aldehyde + NADH + H+ (R01487, EC 1.1.1.90)
- Aromatic primary alcohol + NADP+ <=> Aromatic aldehyde + NADPH + H+ (R01488, EC 1.1.1.91)
- Aromatic primary alcohol + Oxygen <=> Aromatic aldehyde + Hydrogen peroxide (R01491, EC 1.1.3.7)

Comment:
- Generic compound in reaction hierarchy

Cross-references:
- PubChem: 6297
- ChEBI: 17987 33857
- PDB-CCD: 010[PDBj]
- J-GLOBAL: J4.009F
